SynGO synapse annotation of Sort1
GO-CAM causal activity model. Organism: Mus musculus.
Rationale: [Fig.1: "Progranulin from PCs Counteracts CF Synapse Elimination from P11 to P16"] [Fig.2: "Progranulin in PCs Reinforces the Strongest CFs, Promotes Their Extension along PC Dendrites, and Contributes to Normal Gait"] Fig.4: "Sort1 in CFs Mediates the Effect of Progranulin on CF Synapse Elimination". Experimental description: - " Sample traces of CF-EPSC (B) and frequency distributions of the number of CFs innervating each PC examined during P12 to P14 for control (white columns, 3 mice) and Sort1 knockdown (Sort1-KD) (magenta columns, 3 mice)"
Gene products: Sort1

Annotated activities:
1. activity of Sort1 [RNAi, cell-based assay, confocal microscopy, patch-clamp recording: PMID 29398357]
   part of: maintenance of synapse structure (occurs in cerebellar climbing fiber to Purkinje cell synapse) [PMID 29398357]